Automatic matches of the figure's words to Homo sapiens gene names (unchecked): CD36, FES, MOXD1

Caption: Oxidative damage cell death pathway. The inhibition of Topo IV by LVX, or of Topo I by SCN, causes a local increase in supercoiling, resulting in the up-regulation of the fatDCEB operon. The consequent increase in the iron transporter it encodes causes an increase in intracellular Fe2+. MOX alters the transcriptome, up-regulating genes from several metabolic pathways involved in the production of pyruvate. Pyruvate can then be converted by pyruvate oxidase (SpxB) into hydrogen peroxide (H2O2). Fe2+ and H2O2 are the substrates of the Fenton reaction. The Fenton reaction renders hydroxyl radicals, which oxidatively damage DNA, proteins and lipids. Taken from , with modifications.
Paper: The Transcriptome of Streptococcus pneumoniae Induced by Local and Global Changes in Supercoiling. Adela G. de la Campa, et al. Front Microbiol. 2017;8:1447. PMC5534458, F2
Pathway figure: Oxidative damage cell death pathway
